MNXR136544: rbs_580

Reaction: urate (MNXM1105965) = CO2 (MNXM13) + allantoin (MNXM738834)
Not balanced or not checked.
Compounds:
- urate (MNXM1105965; chebi:17775), C5H4N4O3, charge 0, SMILES O=C1NC(=O)C2=C(N1)NC(=O)N2
- CO2 (MNXM13; chebi:16526), CO2, charge 0, SMILES O=C=O
- allantoin (MNXM738834; chebi:15676), C4H6N4O3, charge 0, SMILES NC(=O)NC1NC(=O)NC1=O

The same reaction in each source database:
- ModelSEED rxn11189 (rbs_580): Urate = CO2 + Allantoin
